Aprinocarsen sodium (USAN)
KEGG drug D02970
Also called: Affinitak (TN)

## Properties
  Formula: C196H230N68O105P19S19. 19Na
  Exact mass: 6848.2513
  Mol weight: 6852.90
  Type: Antisense oligonucleotide

## Efficacy
  Antineoplastic, Protein kinase C-alpha inhibitor

## Targets
  PRKCA (mRNA)

## Pathways of the targets
  MAPK signaling pathway (hsa04010)
  Ras signaling pathway (hsa04014)
  Pathways in cancer (hsa05200)

## Classification
  Target-based classification of drugs > Protein kinases > Serine/threonine kinases > AGC group > PRKCA

## Comment
  Treatment of non-small cell lung cancer

## Cross-references
  CAS: 331257-53-5
  PubChem: 17397127
